A lipid-related gene of Macaca mulatta (LIPID MAPS Proteome Database).

KEGG pathways: Metabolic pathways; Peroxisome; Primary bile acid biosynthesis
GO function: catalytic activity (IEA)
Domains: CoA-transferase family III; CoA-transferase family III domain

This is AMACR, alpha-methylacyl-CoA racemase (Macaca mulatta).